MEF2C (myocyte enhancer factor 2C)
Homo sapiens, CollecTRI

Content: signed transcription factor to target gene interactions collected from curated and text-mined resources

Activated targets (39):
- MYOG (myogenin): ExTRI, GEREDB, Pavlidis2021; PMID 10617583, 15044954, 17932502, 18086704
- FRZB (frizzled related protein): Pavlidis2021; PMID 22161640
- MYOM2 (myomesin 2): Pavlidis2021; PMID 17875930
- DES (desmin): ExTRI, Pavlidis2021; PMID 8062833, 8626009
- HJV (hemojuvelin BMP co-receptor): GEREDB; PMID 20858542
- MYOM1 (myomesin 1): Pavlidis2021; PMID 17875930
- TNNI3K (TNNI3 interacting kinase): ExTRI, Pavlidis2021; PMID 18021318
- MECP2 (methyl-CpG binding protein 2): GEREDB, SIGNOR, TRRUST; PMID 20513142
- IBSP (integrin binding sialoprotein): Pavlidis2021; PMID 21652706
- MYF6 (myogenic factor 6): SIGNOR; PMID 7739551
- SP7 (Sp7 transcription factor): Pavlidis2021; PMID 21652706
- CDKL5 (cyclin dependent kinase like 5): GEREDB, SIGNOR, TRRUST; PMID 20513142
- PTH1R (parathyroid hormone 1 receptor): Pavlidis2021; PMID 21652706
- MYH2 (myosin heavy chain 2): SIGNOR; PMID 15728583
- SGCA (sarcoglycan alpha): Pavlidis2021; PMID 25091331
- MAPK7 (mitogen-activated protein kinase 7): ExTRI, TRRUST; PMID 11158308, 11160424, 15085188
- CALR (calreticulin): ExTRI, Pavlidis2021; PMID 15998798, 18765291
- BGLAP (bone gamma-carboxyglutamate protein): Pavlidis2021; PMID 21652706
- MYH1 (myosin heavy chain 1): Pavlidis2021, SIGNOR; PMID 15728583, 17210568
- CKM (creatine kinase, M-type): GOA, Pavlidis2021; PMID 15040454, 8668199
- CSRP3 (cysteine and glycine rich protein 3): NTNU curated; PMID 18987887
- MYH6 (myosin heavy chain 6): GEREDB; PMID 15485823
- MMP20 (matrix metallopeptidase 20): Pavlidis2021; PMID 24495128
- JCHAIN (joining chain of multimeric IgA and IgM): ExTRI, Pavlidis2021; PMID 9748293
- DLX5 (distal-less homeobox 5): GEREDB, Pavlidis2021; PMID 17420000
- MYH10 (myosin heavy chain 10): SIGNOR; PMID 15728583
- CTNNA3 (catenin alpha 3): ExTRI, SIGNOR; PMID 15302915, 21598020
- COL2A1 (collagen type II alpha 1 chain): Pavlidis2021; PMID 21652706
- HCN4 (hyperpolarization activated cyclic nucleotide gated potassium channel 4): Pavlidis2021; PMID 23085412
- CPT1B (carnitine palmitoyltransferase 1B): NTNU curated, SIGNOR, TRRUST; PMID 15356291
- JUN (Jun proto-oncogene, AP-1 transcription factor subunit): ExTRI, GOA, Pavlidis2021, SIGNOR, TRRUST; PMID 10523670, 10849446, 11158308, 12054430, 7760790, 9069290, 9252389
- PTP4A3 (protein tyrosine phosphatase 4A3): ExTRI, NTNU curated, Pavlidis2021; PMID 22073279
- SMYD1 (SET and MYND domain containing 1): ExTRI, Pavlidis2021; PMID 15890826
- AMPD1 (adenosine monophosphate deaminase 1): Pavlidis2021; PMID 26101156
- PPARGC1A (PPARG coactivator 1 alpha): ExTRI, GEREDB, Pavlidis2021; PMID 12181572, 18946175, 19553684
- DLX6 (distal-less homeobox 6): GEREDB, Pavlidis2021; PMID 17420000
- MYOZ2 (myozenin 2): Pavlidis2021; PMID 17341303
- RUNX2 (RUNX family transcription factor 2): Pavlidis2021; PMID 21652706, 24692107
- BCO1 (beta-carotene oxygenase 1): ExTRI, Pavlidis2021; PMID 16504037

Repressed targets (8):
- LEF1 (lymphoid enhancer binding factor 1): Pavlidis2021; PMID 22161640
- NR4A1 (nuclear receptor subfamily 4 group A member 1): GEREDB, TRRUST; PMID 18079734
- OPN1LW (opsin 1, long wave sensitive): Pavlidis2021; PMID 21715356
- RGR (retinal G protein coupled receptor): ExTRI, Pavlidis2021; PMID 21715356
- RHO (rhodopsin): ExTRI, Pavlidis2021; PMID 21715356, 21849497
- SFRP2 (secreted frizzled related protein 2): Pavlidis2021; PMID 22161640
- SOST (sclerostin): TRRUST; PMID 17696759
- VGLL2 (vestigial like family member 2): GEREDB; PMID 19833199

Targets with no sign in the literature, counted as activated by default (43):
- MLIP (muscular LMNA interacting protein): ExTRI; PMID 22343712
- MAML1 (mastermind like transcriptional coactivator 1): ExTRI; PMID 16510869, 24473123
- BMP4 (bone morphogenetic protein 4): ExTRI; PMID 22750409
- SLC2A4 (solute carrier family 2 member 4): ExTRI, Pavlidis2021; PMID 11274399, 9603935
- MYH7 (myosin heavy chain 7): ExTRI; PMID 10998641
- SUB1 (SUB1 regulator of transcription): ExTRI; PMID 15743821
- ASCL1 (achaete-scute family bHLH transcription factor 1): ExTRI; PMID 17728141
- MECOM (MDS1 and EVI1 complex locus): ExTRI; PMID 18765291
- HAND2 (heart and neural crest derivatives expressed 2): GEREDB; PMID 17420000
- HNRNPD (heterogeneous nuclear ribonucleoprotein D): ExTRI; PMID 24891619
- VEGFA (vascular endothelial growth factor A): TRRUST; PMID 18450586
- TNF (tumor necrosis factor): ExTRI; PMID 14515274
- EP300 (EP300 lysine acetyltransferase): ExTRI; PMID 21034749
- MYOCD (myocardin): ExTRI; PMID 17021041, 23335105
- KDR (kinase insert domain receptor): ExTRI; PMID 15705964
- GRIN1 (glutamate ionotropic receptor NMDA type subunit 1): ExTRI; PMID 9748305
- BMP10 (bone morphogenetic protein 10): ExTRI; PMID 15073151, 22996691
- OPN1MW (opsin 1, medium wave sensitive): ExTRI; PMID 21715356
- MSTN (myostatin): ExTRI; PMID 22342668, 23185892
- NOTCH3 (notch receptor 3): ExTRI; PMID 23055528
- GTF2IRD1 (GTF2I repeat domain containing 1): ExTRI; PMID 12857748
- SIX4 (SIX homeobox 4): GEREDB; PMID 18710939
- OGA (O-GlcNAcase): ExTRI; PMID 24750843
- NPPA (natriuretic peptide A): ExTRI; PMID 12408979, 15485823, 15486975
- MYOZ1 (myozenin 1): ExTRI; PMID 17341303
- TNFSF11 (TNF superfamily member 11): ExTRI; PMID 24934156
- MAPK1 (mitogen-activated protein kinase 1): ExTRI; PMID 17210568, 9069290, 9988769
- OLFM4 (olfactomedin 4): Pavlidis2021; PMID 28115742
- RPE65 (retinoid isomerohydrolase RPE65): ExTRI; PMID 21715356
- ADSS1 (adenylosuccinate synthase 1): GEREDB; PMID 10636885
- PPARA (peroxisome proliferator activated receptor alpha): ExTRI; PMID 17951219
- TNNI3 (troponin I3, cardiac type): ExTRI; PMID 9738004
- CPT1A (carnitine palmitoyltransferase 1A): ExTRI; PMID 15356291
- CTNNB1 (catenin beta 1): ExTRI; PMID 18758483, 24473123
- FSD1 (fibronectin type III and SPRY domain containing 1): ExTRI; PMID 15951802
- MEF2C (myocyte enhancer factor 2C): ExTRI, NTNU curated; PMID 21954104
- LRRC10 (leucine rich repeat containing 10): ExTRI; PMID 21345312
- FOS (Fos proto-oncogene, AP-1 transcription factor subunit): NTNU curated; PMID 11846562
- SRF (serum response factor): ExTRI; PMID 17021041
- NR2F1 (nuclear receptor subfamily 2 group F member 1): ExTRI; PMID 18765291
- BMP2 (bone morphogenetic protein 2): ExTRI, GEREDB; PMID 20412016, 23314833, 23632743, 24866243
- TAC1 (tachykinin precursor 1): ExTRI; PMID 24750843
- MEF2A (myocyte enhancer factor 2A): ExTRI; PMID 9252389
